Relations of Homo sapiens RGL4 in Comparative Toxicogenomics Database, through Pathway Commons
This database curates links between chemicals and genes. Its gene-to-gene pairs are inferred by rule, often only because both genes are linked to the same chemical, so the cited papers may not show a direct effect.

RGL4 has its state changed by CXCL8 [PMID 25435355, 28238931]; HSPA1A [PMID 25435355, 31730894].
RGL4 is affected by 17beta-estradiol [PMID 22217510]; CGP 52608 [PMID 28238834]; all-trans-retinoic acid [PMID 33167477]; benzo[a]pyrene [PMID 25435355]; cisplatin [PMID 27594783]; copper(II) sulfate [PMID 19549813]; diuron [PMID 35967413]; nickel atom [PMID 24768652, 25583101]; norethisterone acetate [PMID 22217510]; paraquat [PMID 34097952]; sodium arsenite [PMID 21457566]; valproic acid [PMID 29154799].
RGL4 is in a complex with RORA.